b4galt1 (ZFIN:ZDB-GENE-050417-236)
Organism: Danio rerio
Type: Gene Ontology causal activity model

Annotated activities:
- b4galt1 has galactosyltransferase activity [mutant phenotype: PMID 16904099]
- b4galt1 acts causally upstream of or within notochord morphogenesis [mutant phenotype: PMID 16904099]
- b4galt1 acts causally upstream of or within cell migration involved in gastrulation [mutant phenotype: PMID 16904099]